Text mining of the figure suggests these Homo sapiens genes: IGFBP2, IGFBP3, TIMP1, FN1, VEGFA, SCARB1, ABCA1, PLSCR1, SLC12A1, FLT1, TLR2, CD14, NPHS2, SLC34A1, LIPA, ALDOC, PDK1, VIM, ENO2, PSMB8, ALDOA, SPAG4, PSMB9, ALDOB, SP1, STAT3, HIF1A, STAT1, LHX1, ESRRG, CA9, BHLHE41, BTG1, GATA3, EHD2
Text mining of the figure suggests these Mus musculus genes: Igfbp2, Igfbp3, Timp1, Fn1, Vegfa, Scarb1, Abca1, Plscr1, Slc12a1, Flt1, Tlr2, Cd14, Nphs2, Slc34a1, Lipa, Aldoc, Pdk1, Vim, Eno2, Psmb8, Aldoa, Spag4, Psmb9, Aldob, Sp1, Stat3, Hif1a, Stat1, Lhx1, Esrrg, Bhlhe41, Btg1, Gata3, Ehd2

Caption: . Ingenuity Pathway Analysis (IPA) revealed HIF1A, STAT1, STAT3, SP1 and LHX1 among the top Transcription Factors of the top 1% deregulated genes in ccRCC vs. the normal tissue samples, among the 5 Oncomine datasets.
Paper: Altered metabolic pathways in clear cell renal cell carcinoma: A meta-analysis and validation study focused on the deregulated genes and their associated networks. Apostolos Zaravinos, et al. Oncoscience. 2014;1(2):117-131. PMC4278286, F4
Pathway figure: Altered metabolic pathways in clear cell renal cell carcinoma: A meta-analysis and validation study focused on the deregulated genes and their associated networks
